Dynamics of Membrane Trafficking Downstream of B and T Cell Receptor Engagement: Impact on Immune Synapses
Dynamics of Membrane Trafficking Downstream of B and T Cell Receptor Engagement: Impact on Immune Synapses. Maria-Isabel Yuseff, et al. Traffic. 2009 Jun;10(6):629-636. PMC2723867, F1

Engagement of B and T cell immune receptors triggers the activation of Src-family tyrosine kinases that lead to the phosphorylation of ITAMs within the cytoplasmic domains of immune receptor subunits and to the further recruitment of adaptor and signaling molecules, forming signaling platforms that involve lipid microdomains. A) T cell activation, initiated by TCR engagement with MHC–peptide complexes, activates Lck and Fyn, which results in phosphorylation of CD3 ITAM modules, leading to the sequential activation and recruitment of signaling proteins, such as ZAP70, LAT and SLP-76. B) In B cells, BCR recognition of Ag, most likely in a membrane-bound form, leads to the activation of Lyn, which phosphorylates the ITAM motifs on the Igα/Igβ BCR subunits, an event that further determines the recruitment and phosphorylation of Syk, Btk and adaptors, such as BLNK and CD19. In both cases downstream effectors of receptor signaling lead to intracellular calcium release and production of secondary messengers, such as diacylglycerol (DAG) and inositol-1,4,5-trisphosphate (InsP3), which activate PKC -θ in T cells and PKC in B cells, determining effector functions. The main pathway of TCR-dependent actin remodeling involves signaling through LAT and SLP76, AKT and Vav-1, which are activated and stabilized at the IS. Vav-1, a GEF for Rho-GTPases triggers the activation of Cdc42 and Rac1, which promote actin polymerization by Wasp and WAVE2, respectively. The BCR-mediated spreading and contraction of B cells depend on actin cytoskeleton, which also rely on activation of Rac1 and 2. Additionally, in B and T cells, Rap1 activation through LFA-1 engagement promotes actin polymerization, most likely in a cooperative manner with Rho-GTPases.

Possible Homo sapiens genes, matched automatically to the figure's text: APC, ICAM1, BCR, CD19, LYN, CDC42, FYN, LCK, ZAP70, RAC2, RAC1, BLNK, PLCG2, PC
Possible Mus musculus genes, matched automatically to the figure's text: Apc, ag, Icam1, Bcr, Cd19, Lyn, Cdc42, Il1, Fyn, Lck, Zap70, Rac2, Rac1, Blnk, Plcg2, pc, pk
